Organism: Salinibacter ruber (strain DSM 13855 / M31)

Sub-pathway: glycine from L-serine
Step 1 of 1: Serine hydroxymethyltransferase, gene glyA (SRU_0775), UniProt Q2S4G9, EC 2.1.2.1
  (6R)-5,10-methylene-5,6,7,8-tetrahydrofolate + glycine + H2O = (6S)-5,6,7,8-tetrahydrofolate + L-serine [RHEA:15481]
  Cofactors: pyridoxal 5'-phosphate
  Location: Cytoplasm
  Evidence for the pathway: by sequence model

Pathway: glycine biosynthesis (amino-acid biosynthesis) in Salinibacter ruber (strain DSM 13855 / M31).
